Terpenoid backbone biosynthesis in an organism that the file does not name
Subsystem of OptFlux repository model iCyn731, a genome-scale metabolic model of an organism that the file does not name. It holds 14 reactions and 9 genes.
The model file names no subsystems; reactions are grouped by the subsystem or pathway that their identifiers have in BiGG, VMH, KEGG or MetaCyc, so a group may be only a fragment of its pathway.

1. CTP: 2-C-Methyl-D-erythritol 4-phosphate cytidylyltransferase, EC 2.7.7.60
   H+ + CTP + 2-C-methyl-D-erythritol4-phosphate → PPi + 4--cytidine5-diphospho-2-C-methyl-D-erythritol  (cytosol)
   Genes: Cyan7425_0571

2. ATP: 4-(Cytidine 5'-diphospho)-2-C-methyl-D-erythritol, EC 2.7.1.148
   ATP + 4--cytidine5-diphospho-2-C-methyl-D-erythritol → ADP + 2-phospho-4--cytidine5-diphospho-2-C-methyl-D-erythritol  (cytosol)
   Genes: Cyan7425_0570

3. 2-Phospho-4-(cytidine 5'-diphospho)-2-C-methyl-D-erythritol, EC 4.6.1.12
   2-phospho-4--cytidine5-diphospho-2-C-methyl-D-erythritol → CMP + 2-C-methyl-D-erythritol2-4-cyclodiphosphate  (cytosol)
   Genes: Cyan7425_3983

4. 1-Deoxy-D-xylulose-5-phosphate isomeroreductase, EC 1.1.1.267
   NADP + 2-C-methyl-D-erythritol4-phosphate ⇌ H+ + NADPH + 1-deoxy-D-xylulose5-phosphate  (cytosol)
   Genes: Cyan7425_3999

5. dimethyallyl diphosphate:NADP+ oxidoreductase, EC 1.17.1.2
   H+ + NADPH + 1-Hydroxy-2-methyl-2-butenyl 4-diphosphate → H2O + NADP + DMAPP  (cytosol)
   Genes: Cyan7425_2354

6. Isopentenyl-diphosphate delta3-delta2-isomerase, EC 5.3.3.2
   Isopentenyldiphosphate ⇌ DMAPP  (cytosol)
   Genes: Cyan7425_3586

7. Dimethylallyl-diphosphate:isopentenyl-diphosphate, EC 2.5.1.1
   Isopentenyldiphosphate + DMAPP → PPi + Geranyldiphosphate  (cytosol)
   Genes: Cyan7425_0972

8. Geranyl-diphosphate:isopentenyl-diphosphate geranyltrans-transferase, EC 2.5.1.10
   Geranyldiphosphate + Isopentenyldiphosphate → PPi + Farnesyldiphosphate  (cytosol)
   Genes: Cyan7425_0972

9. trans,trans-Farnesyl-diphosphate:isopentenyl-diphosphate, EC 2.5.1.29
   Isopentenyldiphosphate + Farnesyldiphosphate → PPi + Geranylgeranyl diphosphate  (cytosol)
   Genes: Cyan7425_0972

10. Geranylgeranyl reductase, EC 1.3.1.83
   3 H+ + 3 NADPH + Geranylgeranyl diphosphate → 3 NADP + Phytyl diphosphate  (cytosol)
   Genes: Cyan7425_1664

11. 1-hydroxy-2-methyl-2-(E)-butenyl 4-diphosphate reductase (ipdp) (NADP), EC 1.17.1.2
   H+ + NADPH + 1-Hydroxy-2-methyl-2-butenyl 4-diphosphate → H2O + NADP + Isopentenyldiphosphate  (cytosol)
   Genes: Cyan7425_2354

12. di-trans,poly-cis-Decaprenyl-diphosphate:isopentenyl-diphosphate, EC 2.5.1.31
   7 Isopentenyldiphosphate + trans,trans,cis-Geranylgeranyl diphosphate → 7 PPi + Bactoprenyl diphosphate  (cytosol)
   Genes: Cyan7425_4700

13. 1-hydroxy-2-methyl-2-(E)-butenyl 4-diphosphate reductase (dmpp), EC 1.17.1.2
   NADH + H+ + 1-Hydroxy-2-methyl-2-butenyl 4-diphosphate → H2O + NAD + DMAPP  (cytosol)
   Genes: Cyan7425_2354

14. 1-hydroxy-2-methyl-2-(E)-butenyl 4-diphosphate reductase (ipdp), EC 1.17.1.2
   NADH + H+ + 1-Hydroxy-2-methyl-2-butenyl 4-diphosphate → H2O + NAD + Isopentenyldiphosphate  (cytosol)
   Genes: Cyan7425_2354